host glycan degradation locus of Tannerella forsythia (PUL0244)

Experimentally studied polysaccharide utilization locus (dbCAN-PUL).
Substrate: host glycan
Direction: degradation
Organism: Tannerella forsythia
Genome: JUET01000139.1, 87387-102782
Loci: TAnf_13685-Tanf_13725
Evidence: gene deletion mutant and growth assay, complementation study, carbohydrate binding assay
PMID: 24351045
CAZyme families: CBM93|GH33,CE20,GH20
Paper: Structural and functional characterization of NanU, a novel high-affinity sialic acid-inducible binding protein of oral and gut-dwelling Bacteroidetes species. 24351045, Biochem J. 2014 Mar 15;458(3):499-511. doi: 10.1042/BJ20131415.

Many human-dwelling bacteria acquire sialic acid for growth or surface display. We identified previously a sialic acid utilization operon in Tannerella forsythia that includes a novel outer membrane sialic acid-transport system (NanOU), where NanO (neuraminate outer membrane permease) is a putative TonB-dependent receptor and NanU (extracellular neuraminate uptake protein) is a predicted SusD family protein. Using heterologous complementation of nanOU genes into an Escherichia coli strain devoid of outer membrane sialic acid permeases, we show that the nanOU system from the gut bacterium Bacteroides fragilis is functional and demonstrate its dependence on TonB for function. We also show that nanU is required for maximal function of the transport system and that it is expressed in a sialic acid-responsive manner. We also show its cellular localization to the outer membrane using fractionation and immunofluorescence experiments. Ligand-binding studies revealed high-affinity binding of sialic acid to NanU (Kd ~400 nM) from two Bacteroidetes species as well as binding of a range of sialic acid analogues. Determination of the crystal structure of NanU revealed a monomeric SusD-like structure containing a novel motif characterized by an extended kinked helix that might determine sugar-binding specificity. The results of the present study characterize the first bacterial extracellular sialic acid-binding protein and define a sialic acid-specific PUL (polysaccharide utilization locus).

Genes in order:

Tanf_13685, 1-1215 (-): mutarotase
Tanf_13690, 1223-3301 (-): CAZyme, CE20
Tanf_13695, 3319-5316 (-): CAZyme, GH20
Tanf_13700, 5313-6932 (-): CAZyme, CBM93 + GH33
Tanf_13705, 7013-8581 (-): transporter, TC 8.A.46.1.4
Tanf_13710, 8612-11908 (-): transporter, TC 1.B.14.6.2
Tanf_13715, 12028-13272 (-): transporter, TC 2.A.1.14.25
Tanf_13720, 13297-14475 (-): N-acylglucosamine 2-epimerase
Tanf_13725, 14482-15396 (-): N-acetylneuraminate lyase